thioredoxin reductase-like selenoprotein T
KEGG ortholog K22366
Symbol: SELENOT

Functional classification:
  KEGG Orthology (KO) > Not Included in Pathway or Brite > Unclassified: metabolism > Amino acid metabolism

Genes in model organisms:
  Homo sapiens (human): SELENOT
  Mus musculus (house mouse): Selenot
  Drosophila melanogaster (fruit fly): SelT
  Caenorhabditis elegans (nematode): selt-1.1, selt-1.2
  Arabidopsis thaliana (thale cress): SELT, AT5G58640
  Rattus norvegicus (rat): Selenot
  Danio rerio (zebrafish): selenot2, selenot1a, selenot1b
  Oryza sativa japonica (Japanese rice): 4327437, 4339054

References:
  Boukhzar L et al. Selenoprotein T Exerts an Essential Oxidoreductase Activity That Protects Dopaminergic Neurons in Mouse Models of Parkinson's Disease. Antioxid Redox Signal 24:557-74 (2016) doi:10.1089/ars.2015.6478
